Beta-catenin signaling and its regulation
Cadherins and cancer: how does cadherin dysfunction promote tumor progression?. A Jeanes, et al. Oncogene. ;27(55):6920-6929. PMC2745643, F1

Overview of β-catenin signaling and its regulation. Free cytosolic β-catenin is regulated by the combination of a destruction complex (adenomatosis polyposis coli (APC), Axin, GSK3β and CK1) and binding to the cytoplasmic domain of classical cadherin adhesion receptors. Both mechanisms limit the pool of free cytosolic β-catenin and hence tend to inhibit signaling through the canonical Wnt pathway. For further details, see text and http://stanford.edu/Brnusse?wntwindow.html.

Text mining of the figure suggests these Homo sapiens genes: APC, CTNNB1, BCL9
